MNXR166902: reaction in the MetaNetX namespace

Reaction: 2 Fe(II)-[cytochrome b5] (MNXM1090125) + N-(2-hydroxyhexacosanyl)-(4R)-hydroxysphinganine (MNXM63157) + O2 (MNXM735438) = 2 Fe(III)-[cytochrome b5] (MNXM1090126) + an N-(2,3-dihydroxyhexacosanoyl)-(4R)-hydroxysphinganine (MNXM63127) + H2O (WATER)
Not balanced or not checked.

The same reaction in each source database:
- Rhea 33671: an N-(2,3-dihydroxyhexacosanoyl)-(4R)-hydroxysphinganine + 2 Fe(III)-[cytochrome b5] + H2O = N-(2-hydroxyhexacosanyl)-(4R)-hydroxysphinganine + 2 Fe(II)-[cytochrome b5] + O2 + 2 H(+)
